Relations of Homo sapiens PDE10A in KEGG, through Pathway Commons
The pairs below are inferred automatically from reactions and complexes. Any citations are for those, not for the pair itself.

PDE10A catalyses a step that precedes the step catalysed by ACSL4 [PMID 8884271, 9210593, 9419816, 10725373, 10872825, 10906126 and 14 more]; ACSM5; ACSS2; ADPGK; ASNS; ASS1; CARNS1; FBP1; HLCS; LIPT1; NADSYN1; PPCS; SEPHS1; SLC27A5.